Complex: Cacng2-Gria1-Gria2 complex
Organism: Rattus norvegicus
Source: CORUM 5.0

Subunits:
- Cacng2
- Gria1
- Gria2